Regulon: NikR regulon
Organism: Brucella melitensis 16M
Source: RegPrecise 3
Regulator type: Transcription factor
Regulation mode: repressor
Size: 6 genes in 2 operons
Method: comparative genomics reconstruction; positions are relative to the first gene's start codon
Biological process: Nickel homeostasis
Effector: Nickel ion, (Ni2+)
Regulator family: NikR
Regulator locus tag: BMEII0486
Regulog: NikR - Rhizobiales

Regulated operons:
- nikR. Site: GTATGAT-(14)-ATCATAT at -180 (score 7.1). Genes: nikR (BMEII0486): Nickel responsive regulator NikR, CopG family.
- nikA-nikB-nikC-nikD-nikE. Site: ATATGAT-(14)-ATCATAC at -57 (score 7.1). Genes: nikA (BMEII0487): Nickel ABC transporter, periplasmic nickel-binding protein NikA (TC 3.A.1.5.3); nikB (BMEII0488): Nickel transport system permease protein NikB (TC 3.A.1.5.3); nikC (BMEII0489): Nickel transport system permease protein NikC (TC 3.A.1.5.3); nikD (BMEII0490): Nickel transport ATP-binding protein NikD (TC 3.A.1.5.3); nikE (BMEII0491): Nickel transport ATP-binding protein NikE (TC 3.A.1.5.3).
